Gut microbiota and IBD: causation or correlation?
Gut microbiota and IBD: causation or correlation?. Josephine Ni, et al. Nat Rev Gastroenterol Hepatol. ;14(10):573-584. PMC5880536, Figure 2

Pathogenic microorganisms are sensed via Toll-like receptors (TLR) and NOD-like receptors (NLR) on innate immune cells (dendritic cells (DCs), macrophages), Paneth cells and epithelial cells. This process leads to differentiation of type 17 T helper (TH17) cells and type 3 innate lymphoid cells (ILC3s) under the influence of transforming growth factor (TGF)β, IL-6 and IL-1β, and activation of the IL-23 inflammatory pathway. TLR and NLR signalling also leads to NF-κB and inflammasome activation, secretion of pro-inflammatory cytokines, and type 1 T helper (TH1) cell activation. Ultimately, these inflammatory responses lead to epithelial damage, loss of mucus-secreting goblet cells, and bacterial translocation, which further stimulates the inflammatory response. Anti-inflammatory bacteria are also sensed via TLR and NLR; however, this process leads to regulatory T (Treg)-cell differentiation via TGFβ, retinoic acid (RA) and the aryl hydrocarbon receptor (AhR) signalling. Treg cells exert their immunoregulatory function via IL-10 secretion. Moreover, NF-κB and inflammasome activation lead to secretion of anti-apoptotic factors and antimicrobial peptides, alongside recruitment of stromal and myeloid cells necessary for epithelial repair. Finally, IgA (produced by B cells) prevents colitogenic bacteria from penetrating the mucus layer.

Candidate Homo sapiens genes, from OCR of the figure and alias matching: AHR, IL1B, IL16, TNF, IFNG
